Pathway figure: Toxic metabolites, Sertoli cells and Y chromosome related genes are potentially linked to the reproductive toxicity induced by mequindox
Paper: Toxic metabolites, Sertoli cells and Y chromosome related genes are potentially linked to the reproductive toxicity induced by mequindox. Qianying Liu, et al. Oncotarget. 2017 Oct 20;8(50):87512-87528. PMC5675650, Figure 10
Text mining of the figure suggests these Homo sapiens genes: CYP17A1, INHBB, CYP19A1, CGA, LHCGR, GNRH1, FSHB, FSHR

Caption: The schematic diagram indicates the structure and functions of HPTA (spermatogenesis and T biosynthesis), and shows the reactions leading from cholesterol to T including the originating cell (Leydig cells), corresponding enzymes, and organelles in which the reactions are carried out. 17β-HSD, 17-beta-hydroxysteroid dehydrogenase; 3β-HSD, 3-beta-hydroxysteroid dehydrogenase; CYP17, cytochrome P450c17 subfamily a; CYP19, cytochrome P450c19 subfamily a; FSH, follicle-stimulating hormone; LH, luteinizing hormone; FSH-R, follicle-stimulating hormone receptor; GnRH, gonadotropin-releasing hormone (GnRH); INH-α, inhibin subfamily α; INH-β B, inhibin subfamily β B; LH-R, luteinizing hormone receptor; P450scc, cholesterol side-chain cleavage enzyme; StAR, steroidogenic acute regulatory protein.
